MNXR110046: glycoprotein-fucosylgalactoside alpha-N-acetylgalactosaminyltransferase

Reaction: UDP + Type IA glycolipid = UDP-N-acetyl-D-galactosamine + IV2Fuc-Lc4Cer
Not balanced or not checked.
Compounds:
- UDP (MNXM1102130; keggG:G10619)
- Type IA glycolipid (MNXM41055; biggM:acgalfucgalacglcgalgluside_hs), C59H102N3O32*, charge 0, SMILES [*]C(=O)N[C@@H](CO[C@@H]1O[C@H](CO)[C@@H](O[C@@H]2O[C@H](CO)[C@H](O)[C@H](O[C@@H]3O[C@H](CO)[C@@H](O)[C@H](O[C@@H]4O[C@H](CO)[C@H](O)[C@H](O[C@H]5O[C@H](CO)[C@H](O)[C@H](O)[C@H]5NC(C)=O)[C@H]4O[C@@H]4O[C@@H](C)[C@@H](O)[C@@H](O)[C@@H]4O)[C@H]3NC(C)=O)[C@H]2O)[C@H](O)[C@H]1O)[C@H](O)/C=C/CCCCCCCCCCCCC
- UDP-N-acetyl-D-galactosamine (MNXM730213; keggG:G10611)
- IV2Fuc-Lc4Cer (MNXM730679; keggG:G00044)
EC numbers: 2.4.1.40 (glycoprotein-fucosylgalactoside alpha-N-acetylgalactosaminyltransferase)

The same reaction in each source database:
- KEGG R06167: UDP-N-acetyl-D-galactosamine + IV2Fuc-Lc4Cer <=> UDP + Type IA glycolipid
